MNXR201787: reaction in the MetaNetX namespace

Reaction: malonyl-CoA + anthocyanin A6 = anthocyanin A8 + CoA
Mass and charge balanced.

The same reaction in each source database:
- Rhea 72759: anthocyanin A6 + malonyl-CoA = anthocyanin A8 + CoA
